Role of NADPH Oxidases in Liver Fibrosis
Role of NADPH Oxidases in Liver Fibrosis. Yong-Han Paik, et al. Antioxid Redox Signal. 2014 Jun 10;20(17):2854-2872. PMC4026397, F2

Ang II/AT1R/NOX signaling in HSCs. Ang II binds to AT1R, which stimulates NOX-mediated ROS generation. The molecular mechanism of NOX activation by Ang II on HSCs is still poorly understood. Ang II may stimulate PKC-dependent NOX activity through three different PLs such as PLC, PLD, and PLA2. NOX-derived ROS activate MAPK, NF-κB, and PI3K, and increase intracellular calcium levels via L-type calcium channel in HSCs. ROS also inactivates PTEN, which, in turn, further activates PI3K/Akt pathway. As a result, NOX-derived ROS mediates cell proliferation, migration, contraction, and inflammatory response in HSCs. PLs, phospholipases; Akt, protein kinase B; Ang II, angiotensin II; AT1R, angiotensin type I receptor; PKC, protein kinase C; PTEN, phosphatase and tensin homologue; ROS, reactive oxygen species. To see this illustration in color, the reader is referred to the web version of this article at www.liebertpub.com/ars

Text mining of the figure suggests these Homo sapiens genes: ACE, NOX1, NOXA1, PTEN
